Candidate Homo sapiens genes, from OCR of the figure and alias matching: PBK, PRKAR1A, PRKAR1B, PRKAR2A, PRKAR2B, PRKACA, PRKACB, PRKACG, PRKG1, MAPK8, MAPK9, MAPK10, NFKB1, PIK3CA, PIK3CB, PIK3CD, PIK3CG, PIK3R3, PIK3R4, PIK3R5, PIK3R6, PIK3R1, PIK3R2, EPHB2, MAPK1, MAPK3, PRRT2, PRKCA, PRKCB, PRKCD, PRKCE, PRKCG, PRKCH, PRKCI, PRKCQ, PRKCZ, PRKD3, CRK, MAPK14, AIMP2, GRAP2, AHSA1, POLDIP2, MAPK11, MAPK12, MAPK13, IL19, ACTA1, FAP

Caption: TOPK/IL19 signaling crosstalk between cSCC cells and fibroblasts. In cSCC cells, TOPK activates multiple downstream pathways, including NF-κB, PI3K, ERK, p38, JNK, PKA, PKC, and PKG, which converge to promote the transcription and secretion of IL19. TOPK also enhances the expression of NFκB and IL19 in fibroblasts. Secreted IL19 promotes cSCC cell growth and acts in a paracrine manner on nearby fibroblasts, leading to their activation, as indicated by the increased expression of αSMA and FAPα. These activated fibroblasts further support cancer cell growth, suggesting a feedforward loop that drives tumor progression through IL19-mediated communication between tumor cells and the surrounding stroma
Paper: TOPK Drives IL19-Mediated Crosstalk Between Cancer Cells and Fibroblasts to Promote Solar UV-Induced Skin Damage and Carcinogenesis. Asad U. Khan, et al. Cancers (Basel). 2025 Jul;17(13). PMC12248498, F8
Pathway figure: TOPK/IL19 signaling crosstalk between cSCC cells and fibroblasts
